Reaction: UDP-N-acetyl-alpha-D-galactosamine (MNXM1100890) + Lactosylceramide (MNXM1108012) = UDP (MNXM1102128) + a ganglioside GA2 (d18:1(4E)) (MNXM1104129)
Not balanced or not checked.
Compounds:
- UDP-N-acetyl-alpha-D-galactosamine (MNXM1100890; chebi:67138), C17H25N3O17P2, charge -2, SMILES CC(=O)N[C@H]1[C@@H](OP(=O)([O-])OP(=O)([O-])OC[C@H]2O[C@@H](N3C=CC(=O)NC3=O)[C@H](O)[C@@H]2O)O[C@H](CO)[C@H](O)[C@@H]1O
- Lactosylceramide (MNXM1108012; keggC:C01290), C31H56NO13*, charge 0, SMILES [*]C(=O)N[C@@H](CO[C@@H]1O[C@H](CO)[C@@H](O[C@@H]2O[C@H](CO)[C@H](O)[C@H](O)[C@H]2O)[C@H](O)[C@H]1O)[C@H](O)/C=C/CCCCCCCCCCCCC
- UDP (MNXM1102128; chebi:58223), C9H11N2O12P2, charge -3, SMILES O=C1C=CN([C@@H]2O[C@H](COP(=O)([O-])OP(=O)([O-])[O-])[C@@H](O)[C@H]2O)C(=O)N1
- a ganglioside GA2 (d18:1(4E)) (MNXM1104129; chebi:27731), C39H69N2O18*, charge 0, SMILES [*]C(=O)N[C@@H](CO[C@@H]1O[C@H](CO)[C@@H](O[C@@H]2O[C@H](CO)[C@H](O[C@@H]3O[C@H](CO)[C@H](O)[C@H](O)[C@H]3NC(C)=O)[C@H](O)[C@H]2O)[C@H](O)[C@H]1O)[C@H](O)/C=C/CCCCCCCCCCCCC

The same reaction in each source database:
- KEGG: UDP-N-acetyl-D-galactosamine + Lactosylceramide <=> UDP + GA2

Names: UDP-N-acetyl-D-galactosamine:(N-acetylneuraminyl)-D-galactosyl--D-glucosylceramide N-acetyl-D-galactrosaminyltransferase; (N-acetylneuraminyl)-galactosylglucosylceramide N-acetylgalactosaminyltransferase
EC numbers: 2.4.1.92 ((N-acetylneuraminyl)-galactosylglucosylceramide N-acetylgalactosaminyltransferase)
Source identifiers: KEGG R03490
MetaNetX MNXR192138
